Pathway figure: Ginsenoside and Its Therapeutic Potential for Cognitive Impairment
Paper: Ginsenoside and Its Therapeutic Potential for Cognitive Impairment. Hui Feng, et al. Biomolecules. 2022 Sep;12(9):1310. PMC9496100, F4

Caption: Molecular mechanisms of regulating CREB/BDNF signaling pathway by ginsenosides in treating cognitive impairment in the pathological model. CREB/BDNF signaling pathway can be activated by ginsenosides in multiple ways: (1) Rd, Rb1, PF 11, and Rg1 promote the expression of TrKB. (2) Rg1 and Rd increase the expression of MEK1/2 and PI3K, respectively. (3) Rg1 activates ERK, PKA, CREB, and CaMKII. (3) Rd, Rb1, Rg1, Rg3, Rg5, F1, and PF11 can promote both CREB and BDNF. All ginsenosides play a positive role in stimulating key factors in CREB/BDNF pathway to further improve synaptic plasticity and decrease Aβ deposition and tau hyperphosphorylation.
